# 3-Oxochol-4-en-24-oyl-CoA + Acceptor <=> 3-Oxochol-4,22-dien-24-oyl-CoA + Reduced acceptor
KEGG reaction R13468

[Equation]
3-Oxochol-4-en-24-oyl-CoA + Acceptor <=> 3-Oxochol-4,22-dien-24-oyl-CoA + Reduced acceptor

[Compounds]
* Acceptor (C00028)
* Reduced acceptor (C00030)
* 3-Oxochol-4-en-24-oyl-CoA (C21906, C45H70N7O18P3S)
* 3-Oxochol-4,22-dien-24-oyl-CoA (C23014, C45H68N7O18P3S)

[Pathways]
* Steroid degradation (map00984)
* Microbial metabolism in diverse environments (map01120)

[Enzymes]
* (EC 1.3.99.-)

[Orthologs]
* 3-oxochol-4-en-24-oyl-CoA dehydrogenase (fadE34, K22820)

[Comment]
* 3-oxochol-4-en-24-oyl-CoA dehydrogenase

[References]
* Yang M et al. Unraveling Cholesterol Catabolism in Mycobacterium tuberculosis: ChsE4-ChsE5 alpha2beta2 Acyl-CoA Dehydrogenase Initiates beta-Oxidation of 3-Oxo-cholest-4-en-26-oyl CoA. ACS Infect Dis 1:110-125 (2015) PMID:26161441
